MNXR109428: reaction in the MetaNetX namespace

Reaction: Reduced acceptor (MNXM1102419) + 1-chloro-2,2-bis(4'-chlorophenyl)ethylene (MNXM3781) = 1-chloro-2,2-bis(4-chlorophenyl)ethane (MNXM4230) + Acceptor (MNXM8975)
Not balanced or not checked.
Compounds:
- Reduced acceptor (MNXM1102419; keggC:C00030)
- 1-chloro-2,2-bis(4'-chlorophenyl)ethylene (MNXM3781; chebi:27454), C14H9Cl3, charge 0, SMILES ClC=C(C1=CC=C(Cl)C=C1)C1=CC=C(Cl)C=C1
- 1-chloro-2,2-bis(4-chlorophenyl)ethane (MNXM4230; chebi:28555), C14H11Cl3, charge 0, SMILES ClCC(C1=CC=C(Cl)C=C1)C1=CC=C(Cl)C=C1
- Acceptor (MNXM8975; keggC:C00028)

The same reaction in each source database:
- KEGG R05255: 1-Chloro-2,2-bis(4'-chlorophenyl)ethylene + Reduced acceptor + 2 H+ <=> 1-Chloro-2,2-bis(4'-chlorophenyl)ethane + Acceptor
